Organism: Bacillus subtilis 168
Source: DBTBS 4.1

Genes
Genes Synonyms Direction Genome position Function COG ID
mrpA ntrA + 3246598..3249003 COG1009CP
mrpB yufU + 3248996..3249427 COG2111P
mrpC yufV + 3249427..3249768 COG1006P
mrpD yufD + 3249761..3251242 COG0651CP
mrpE
+ 3251248..3251724 COG1863P
mrpF yufC + 3251724..3252008 COG2212P
mrpG yufB + 3251992..3252366 COG1320P

Operon evidence: Northern blotting (5.9 kb transcript); downstream genes are on the opposite strand
Reference: Oudega B, et al. (1997), Ito M, et al. (1999), Genbank Z93932

Promoters

No Data

Terminator

Terminator sequence Absolute position Position from stop codon Free energy [kcal/mol] Downstream of
ATAAGCAGCCGGACAGGCAGAGTTCCGGCTGTTTTTTTATTTCTTG
     >>>>>>>>          <<<<<<<<
3252374..3252399
8..33
-15.2
mrpG

Regulated operon: mrpABCDEFG
